Organism: Pseudoalteromonas atlantica (strain T6c / ATCC BAA-1087)

Sub-pathway: adenosylcobalamin from cob(II)yrinate a,c-diamide
Step 7 of 7: Adenosylcobinamide-GDP ribazoletransferase, gene cobS (Patl_1138), UniProt Q15WS4, EC 2.7.8.26
  alpha-ribazole + adenosylcob(III)inamide-GDP = adenosylcob(III)alamin + GMP + H(+) [RHEA:16049]
  alpha-ribazole 5'-phosphate + adenosylcob(III)inamide-GDP = adenosylcob(III)alamin 5'-phosphate + GMP + H(+) [RHEA:23560]
  Cofactors: Mg(2+)
  Location: Cell inner membrane; Multi-pass membrane protein
  Evidence for the pathway: by sequence model

Sub-pathway: precorrin-2 from uroporphyrinogen III
Step 1 of 1: Siroheme synthase, gene cysG (Patl_0417), UniProt Q15YU1, EC 2.1.1.107, 1.3.1.76, 4.99.1.4
  uroporphyrinogen III + 2 S-adenosyl-L-methionine = precorrin-2 + 2 S-adenosyl-L-homocysteine + H(+) [RHEA:32459]
  precorrin-2 + NAD(+) = sirohydrochlorin + NADH + 2 H(+) [RHEA:15613]
  siroheme + 2 H(+) = sirohydrochlorin + Fe(2+) [RHEA:24360]
  Function: Multifunctional enzyme that catalyzes the SAM-dependent methylations of uroporphyrinogen III at position C-2 and C-7 to form precorrin-2 via precorrin-1. Then it catalyzes the NAD-dependent ring dehydrogenation of precorrin-2 to yield sirohydrochlorin. Finally, it catalyzes the ferrochelation of sirohydrochlorin to yield siroheme.
  Evidence for the pathway: by sequence model

Sub-pathway: sirohydrochlorin from precorrin-2
Step 1 of 1: Siroheme synthase, gene cysG (Patl_0417), UniProt Q15YU1, EC 2.1.1.107, 1.3.1.76, 4.99.1.4
  uroporphyrinogen III + 2 S-adenosyl-L-methionine = precorrin-2 + 2 S-adenosyl-L-homocysteine + H(+) [RHEA:32459]
  precorrin-2 + NAD(+) = sirohydrochlorin + NADH + 2 H(+) [RHEA:15613]
  siroheme + 2 H(+) = sirohydrochlorin + Fe(2+) [RHEA:24360]
  Evidence for the pathway: by sequence model

Pathway: adenosylcobalamin biosynthesis (cofactor biosynthesis) in Pseudoalteromonas atlantica (strain T6c / ATCC BAA-1087).
